A KEGG ortholog group

Pathways:
  MicroRNAs in cancer (map05206)

Name of this ortholog: microRNA 25
KEGG ortholog K17038
Symbol: MIR25

Genes in model organisms:
  Homo sapiens (human): MIR25
  Mus musculus (house mouse): Mir25
  Rattus norvegicus (rat): Mir25
